GMP biosynthesis via salvage pathway in Salmonella paratyphi B (strain ATCC BAA-1250 / SPB7)

Class: Purine metabolism

Sub-pathway: GMP from guanine
Step 1 of 1: Xanthine-guanine phosphoribosyltransferase, gene gpt (SPAB_03285), UniProt A9MY09, EC 2.4.2.-, 2.4.2.22
  guanine + 5-phospho-alpha-D-ribose 1-diphosphate => GMP + diphosphate [RHEA:25424]
  xanthine + 5-phospho-alpha-D-ribose 1-diphosphate => XMP + diphosphate [RHEA:10800]
  hypoxanthine + 5-phospho-alpha-D-ribose 1-diphosphate => IMP + diphosphate [RHEA:17973]
  Cofactors: Mg(2+)
  Location: Cell inner membrane; Peripheral membrane protein
  Function: Purine salvage pathway enzyme that catalyzes the transfer of the ribosyl-5-phosphate group from 5-phospho-alpha-D-ribose 1-diphosphate (PRPP) to the N9 position of the 6-oxopurines guanine and xanthine to form the corresponding ribonucleotides GMP (guanosine 5'-monophosphate) and XMP (xanthosine 5'-monophosphate), with the release of PPi. To a lesser extent, also acts on hypoxanthine.
  Evidence for the pathway: by sequence model
